Organism: Homo sapiens
Type: enzyme
EC: 2.3.2.27
General function: Involved in zinc ion binding
Specific function: E3 ubiquitin-protein ligase which may specifically enhance the E2 activity of HIP2. E3 ubiquitin ligases accept ubiquitin from an E2 ubiquitin-conjugating enzyme in the form of a thioester and then directly transfer the ubiquitin to targeted substrates
Domains: zf-C3HC4 (PF00097)

Associated metabolites:
Adenosine monophosphate; Pyrophosphate; Adenosine triphosphate; Phosphate

Gene Ontology:
Function: cation binding; ion binding; metal ion binding; zinc ion binding; transition metal ion binding; binding

References:
PMID 14702039, PMID 15815621, PMID 15489334, PMID 18669648, PMID 16868077, PMID 15670816

Protein: E3 ubiquitin-protein ligase MARCH7 (gene MARCH7, UniProt Q9H992, HMDBP09309, locus 2q24.2); also called Axotrophin, MARCH-VII, Membrane-associated RING finger protein 7, Membrane-associated RING-CH protein VII, RING finger protein 177